Left side:
- a dodecanoate ester [dodecanoate ester]: CHEBI:87659; formula C12H23O2R, charge 0; SMILES *OC(=O)CCCCCCCCCCC
- H2O [water]: CHEBI:15377; formula H2O, charge 0; SMILES O
Right side:
- an aliphatic alcohol [aliphatic alcohol]: CHEBI:2571; formula HOR, charge 0; SMILES *O
- dodecanoate: CHEBI:18262; formula C12H23O2, charge -1; SMILES CCCCCCCCCCCC(=O)[O-]
- H(+) [hydron]: CHEBI:15378; formula H, charge 1; SMILES [H+]
Reaction SMILES (left to right): *OC(=O)CCCCCCCCCCC.[H]O[H]>>*O.CCCCCCCCCCCC(=O)[O-].[H+]
Status: approved, chemically balanced.

Enzymes curated in Swiss-Prot (15 proteins, 3 organisms):
- Mycobacterium tuberculosis (strain ATCC 25618 / H37Rv): lipY, Triacylglycerol lipase (I6Y2J4; experimental; PMID:26398213); TB22.2, Esterase Rv3036c (I6YF08; experimental; PMID:25224799); lipV, Lipase LipV (L0TC47; experimental; PMID:24234750); lipJ, Bifunctional lipase/adenylate cyclase LipJ (O07732; experimental; PMID:33960821); Rv0518, GDSL lipase Rv0518 (O33363; experimental; PMID:31125644); lipU, Esterase LipU (O53424; experimental; PMID:28164792, PMID:28327423); cut6, Carboxylesterase/lipase Culp6 (O53581; physiological direction left-to-right; experimental; PMID:19225166); lipI, Esterase LipI (P71668; experimental; PMID:27154903); lipL, Esterase/beta-lactamase LipL (P71778; experimental; PMID:26398213, PMID:26672466); lipN, Carboxylic ester hydrolase LipN (P95125; experimental; PMID:26212120); Rv1288, Esterase Rv1288 (P9WM39; experimental; PMID:30560095); cut7, Carboxylesterase Culp1 (P9WP43; physiological direction left-to-right; experimental; PMID:19225166)
- Pseudideonella sakaiensis (Ideonella sakaiensis): ISF6_4831, Poly(ethylene terephthalate) hydrolase (A0A0K8P6T7; experimental; PMID:30502092)
- Thermobifida fusca (Thermomonospora fusca): cut_1, Cutinase cut1 (G8GER6; physiological direction left-to-right; experimental; PMID:23604968); cut2, Cutinase cut2 (Q6A0I4; physiological direction left-to-right; experimental; PMID:23604968)

Literature: PMID:20957207, PMID:20103719, PMID:25224799, PMID:26212120, PMID:24234750, PMID:26398213, PMID:11029590, PMID:23383323, PMID:30560095

These participants make up RHEA:47364: a dodecanoate ester + H2O = an aliphatic alcohol + dodecanoate + H(+)
Gene Ontology function: GO:0106435 carboxylesterase activity
Specific form of: a fatty acid ester + H2O = an aliphatic alcohol + a fatty acid + H(+) (RHEA:59388)
